LR-NK cell activation by the NKp80-AICL interaction (Human)
GO-CAM causal activity model. Organism: Homo sapiens.
Gene products: CLEC2B, KLRF1, TLR4

Steps, upstream to downstream:
1. lipopolysaccharide immune receptor activity, enabled by TLR4 [direct assay: PMID 19252480]
   occurs in: plasma membrane [PMID 12055629]
   part of: cellular response to lipopolysaccharide [PMID 11432859]
   small-molecule activator (+): lipopolysaccharide
   indirectly positively regulates (+) step 2 (CLEC2B receptor ligand activity) [curator inference: PMID 19252480]

2. receptor ligand activity, enabled by CLEC2B [direct assay: PMID 17057721]
   occurs in: plasma membrane (part of monocyte) [PMID 23929856]
   part of: NK T cell activation [PMID 17057721]
   directly positively regulates (+) step 3 (KLRF1 transmembrane signaling receptor activity) [direct assay: PMID 17057721]

3. transmembrane signaling receptor activity, enabled by KLRF1 [direct assay: PMID 17057721]
   occurs in: plasma membrane (part of mature NK T cell) [PMID 17057721]
   part of: NK T cell activation [PMID 17057721]